A biosynthetic gene cluster
Organism: Synechococcus sp. PCC 7002 (NCBI taxon 32049)
Biosynthetic class: other
Locus: CP000957.1, positions 2711-33822
Annotation: completeness unknown, quality questionable.

Genes, in cluster order
- SYNPCC7002_G0005 (ACB01045.1; 329 aa, - strand): Periplasmic binding protein. predicted role: transport
- SYNPCC7002_G0006 (ACB01046.1; 832 aa, - strand): TonB dependent receptor. predicted role: transport
- SYNPCC7002_G0007 (ACB01047.1; 342 aa, - strand): transcriptional regulator, AraC family. predicted role: regulatory
- SYNPCC7002_G0008 (ACB01048.1; 927 aa, - strand): conserved hypothetical protein with GTPase domain
- SYNPCC7002_G0009 (ACB01049.1; 94 aa, - strand): conserved hypothetical protein; domain of unknown function (DUF427)
- SYNPCC7002_G0010 (ACB01050.1; 210 aa, - strand): hypothetical protein
- SYNPCC7002_G0011 (ACB01051.1; 576 aa, - strand): conserved outer membrane protein
- SYNPCC7002_G0012 (ACB01052.1; 974 aa, + strand): ATPase, P-type (transporting), HAD superfamily, subfamily IC. predicted role: other
- SYNPCC7002_G0013 (ACB01053.1; 197 aa, - strand): Exopolysaccharide synthesis, ExoD family
- SYNPCC7002_G0014 (ACB01054.1; 274 aa, - strand): ABC-type nitrate/sulfonate/bicarbonate transport system, ATP-binding protein. predicted role: transport
- SYNPCC7002_G0015 (ACB01055.1; 465 aa, - strand): ABC-type nitrate/sulfonate/bicarbonate transport system, periplasmic component
- SYNPCC7002_G0016 (ACB01056.1; 279 aa, - strand): ABC-type nitrate/sulfonate/bicarbonate transport system, permease. predicted role: transport
- SYNPCC7002_G0017 (ACB01057.1; 46 aa, - strand): hypothetical protein
- SYNPCC7002_G0018 (ACB01058.1; 325 aa, - strand): esterase/lipase. predicted role: biosynthetic, additional
- SYNPCC7002_G0019 (ACB01059.1; 813 aa, - strand): Siderophore biosynthesis protein, IucA / IucC family. predicted role: biosynthetic; domains IucA_IucC
- SYNPCC7002_G0020 (ACB01060.1; 405 aa, - strand): major facilitator transport protein
- SYNPCC7002_G0021 (ACB01061.1; 433 aa, - strand): siderophore biosynthesis protein; N-monooxygenase. predicted role: biosynthetic, additional
- SYNPCC7002_G0022 (ACB01062.1; 199 aa, - strand): Siderophore biosynthesis protein, IucB family; acetyl transferase. predicted role: biosynthetic, additional
- SYNPCC7002_G0023 (ACB01063.1; 614 aa, - strand): Siderophore biosynthesis protein. predicted role: biosynthetic; domains IucA_IucC
- SYNPCC7002_G0024 (ACB01064.1; 448 aa, - strand): L-2,4-diaminobutyrate decarboxylase. predicted role: biosynthetic, additional; domain order Beta_elim_lyase
- SYNPCC7002_G0025 (ACB01065.1; 467 aa, - strand): 2,4-diaminobutyrate 4-transaminase. predicted role: biosynthetic, additional; domain order Aminotran_3

References: PMID 25786191, doi:10.1039/c5mt00005j, doi:10.4319/lo.2005.50.6.1918

This cluster makes synechobactin C9, synechobactin C11, synechobactin 13, synechobactin 14 and 4 more (MIBiG BGC0002470).

Compounds
- synechobactin C9: C23H42N4O9, 518.2952 Da; SMILES CC(N(O)CCCNC(CC(CC(NCCCN(O)C(CCCCCCCC)=O)=O)(O)C(O)=O)=O)=O; structure evidence: MS/MS [doi:10.1039/c5mt00005j]
- synechobactin C11: C25H46N4O9, 546.3265 Da; SMILES CC(N(O)CCCNC(CC(CC(NCCCN(O)C(CCCCCCCCCC)=O)=O)(O)C(O)=O)=O)=O; structure evidence: MS/MS [doi:10.1039/c5mt00005j]
- synechobactin 13: C27H50N4O9, 574.3578 Da; SMILES CC(N(O)CCCNC(CC(CC(NCCCN(O)C(CCCCCCCCCCCC)=O)=O)(O)C(O)=O)=O)=O; structure evidence: MS/MS [doi:10.1039/c5mt00005j]
- synechobactin 14: C28H52N4O9, 588.3734 Da; SMILES CC(N(O)CCCNC(CC(CC(NCCCN(O)C(CCCCCCCCCCCCC)=O)=O)(O)C(O)=O)=O)=O; structure evidence: MS/MS [doi:10.1039/c5mt00005j]
- synechobactin 16: C30H56N4O9, 616.4047 Da; SMILES CC(N(O)CCCNC(CC(CC(NCCCN(O)C(CCCCCCCCCCCCCCC)=O)=O)(O)C(O)=O)=O)=O; structure evidence: MS/MS [doi:10.1039/c5mt00005j]
- synechobactin A: C26H48N4O9, 560.3421 Da; SMILES CCCCCCCCCCCC(=O)N(O)CCCNC(=O)CC(O)(CC(=O)NCCCN(O)C(C)=O)C(=O)O; bioactivity: Other; structure evidence: NMR [doi:10.4319/lo.2005.50.6.1918]; Mass spectrometry [doi:10.4319/lo.2005.50.6.1918]; database ids npatlas:NPA027592
- synechobactin B: C24H44N4O9, 532.3108 Da; SMILES CCCCCCCCCC(=O)N(O)CCCNC(=O)CC(O)(CC(=O)NCCCN(O)C(C)=O)C(=O)O; bioactivity: Other; structure evidence: NMR [doi:10.4319/lo.2005.50.6.1918]; Mass spectrometry [doi:10.4319/lo.2005.50.6.1918]; database ids npatlas:NPA027593
- synechobactin C: C22H40N4O9, 504.2795 Da; SMILES CCCCCCCC(=O)N(O)CCCNC(=O)CC(O)(CC(=O)NCCCN(O)C(C)=O)C(=O)O; bioactivity: Other; structure evidence: NMR [doi:10.4319/lo.2005.50.6.1918]; Mass spectrometry [doi:10.4319/lo.2005.50.6.1918]; database ids npatlas:NPA027594